Pathway figure: Metabolic engineering of clostridia (e.g., C
Paper: Pathway dissection, regulation, engineering and application: lessons learned from biobutanol production by solventogenic clostridia. Shubo Li, et al. Biotechnol Biofuels. 2020;13:39. PMC7060580, F5

Caption: Metabolic engineering of clostridia (e.g., C. acetobutylicum) for: (1) the highly selective production of butyric acid; (2) the production of isopropanol, in which ADC and SADH are the native acetoacetate decarboxylase and secondary alcohol dehydrogenase from C. beijerinckii, respectively; (3) the production of other chemicals, such as ethanol, isobutanol, acetoin, 2,3-butanediol, and hydrogen(adapted from [])
